Pathway: L-histidine biosynthesis
Organism: Salmonella paratyphi A (strain AKU_12601)

Class: Amino-acid biosynthesis

Sub-pathway: L-histidine from 5-phospho-alpha-D-ribose 1-diphosphate
Step 1 of 9: ATP phosphoribosyltransferase, gene hisG (SSPA0750), UniProt B5BFC1, EC 2.4.2.17
  1-(5-phospho-beta-D-ribosyl)-ATP + diphosphate = 5-phospho-alpha-D-ribose 1-diphosphate + ATP [RHEA:18473]
  Cofactors: Mg(2+)
  Regulation: Feedback inhibited by histidine.
  Location: Cytoplasm
  Function: Catalyzes the condensation of ATP and 5-phosphoribose 1-diphosphate to form N'-(5'-phosphoribosyl)-ATP (PR-ATP). Has a crucial role in the pathway because the rate of histidine biosynthesis seems to be controlled primarily by regulation of HisG enzymatic activity.
  Evidence for the pathway: by sequence model
Step 4 of 9: 1-(5-phosphoribosyl)-5-[(5-phosphoribosylamino)methylideneamino] imidazole-4-carboxamide isomerase, gene hisA (SSPA0745), UniProt B5BFB6, EC 5.3.1.16
  1-(5-phospho-beta-D-ribosyl)-5-[(5-phospho-beta-D-ribosylamino)methylideneamino]imidazole-4-carboxamide = 5-[(5-phospho-1-deoxy-D-ribulos-1-ylimino)methylamino]-1-(5-phospho-beta-D-ribosyl)imidazole-4-carboxamide [RHEA:15469]
  Location: Cytoplasm
  Evidence for the pathway: by sequence model
Step 5 of 9: Imidazole glycerol phosphate synthase subunit HisF, gene hisF (SSPA0744), UniProt B5BFB5, EC 4.3.2.10
  5-[(5-phospho-1-deoxy-D-ribulos-1-ylimino)methylamino]-1-(5-phospho-beta-D-ribosyl)imidazole-4-carboxamide + L-glutamine = D-erythro-1-(imidazol-4-yl)glycerol 3-phosphate + 5-amino-1-(5-phospho-beta-D-ribosyl)imidazole-4-carboxamide + L-glutamate + H(+) [RHEA:24793]
  Location: Cytoplasm
  Function: IGPS catalyzes the conversion of PRFAR and glutamine to IGP, AICAR and glutamate. The HisF subunit catalyzes the cyclization activity that produces IGP and AICAR from PRFAR using the ammonia provided by the HisH subunit.
  Evidence for the pathway: by sequence model
Step 7 of 9: Histidinol-phosphate aminotransferase, gene hisC (SSPA0748), UniProt B5BFB9, EC 2.6.1.9
  L-histidinol phosphate + 2-oxoglutarate = 3-(imidazol-4-yl)-2-oxopropyl phosphate + L-glutamate [RHEA:23744]
  Cofactors: pyridoxal 5'-phosphate
  Evidence for the pathway: by sequence model
